A KEGG ortholog group

Pathways
* mTOR signaling pathway (map04150)

Functional classification
* KEGG Orthology (KO) > Brite Hierarchies > Protein families: genetic information processing > Membrane trafficking
* Membrane trafficking > Autophagy > Other autophagy associated proteins > mTORC2 complex

Name of this ortholog: target of rapamycin complex 2 subunit MAPKAP1/AVO1
KEGG ortholog K20410
Symbol: MAPKAP1, SIN1, AVO1

Genes in model organisms
* Homo sapiens (human): MAPKAP1
* Mus musculus (house mouse): Mapkap1
* Drosophila melanogaster (fruit fly): Sin1
* Caenorhabditis elegans (nematode): sinh-1
* Saccharomyces cerevisiae (budding yeast): AVO1
* Rattus norvegicus (rat): Mapkap1
* Danio rerio (zebrafish): mapkap1
* Schizosaccharomyces pombe (fission yeast): sin1

References
* Schroder W et al. Alternative polyadenylation and splicing of mRNAs transcribed from the human Sin1 gene. Gene 339:17-23 (2004) doi:10.1016/j.gene.2004.07.001
* Loewith R et al. Two TOR complexes, only one of which is rapamycin sensitive, have distinct roles in cell growth control. Mol Cell 10:457-68 (2002) doi:10.1016/s1097-2765(02)00636-6
